Target: SWSAP1
Organism: Homo sapiens
Identifier: Q6NVH7
Protein name: ATPase SWSAP1

Regulation collected from pathway and interaction resources:
AR (Androgen receptor) regulates transcription of SWSAP1 [HTRIdb; PMID 20610535]
Binding partners, no direction known: SPIDR [HINT, IntAct; PMID 31665741, 33961781]; ZSWIM7 [BioGRID, HINT, HuRI, IntAct, Lit-BM-17; PMID 25659377, 21965664, 30836272, 31665741, 33961781, 32296183]

Intercellular roles and location: intracellular